Curated chemical-gene interactions, Comparative Toxicogenomics Database
Organism: Homo sapiens

Effects on cell and tissue processes:
- the compound results in decreased leukocyte chemotaxis, in Neutrophils (PMID 711612)

Compound: Cefamandole (MeSH D002435)
